Type: inorganic

Targets:
- CatSper1 [Catsper1] (channel blocker, inhibition, non-selective; pIC50 5.0; mouse; PMID 16467839)
- CatSper2 [Catsper2] (channel blocker, antagonist, non-selective; pIC50 5.0; mouse; PMID 21642646)
- CatSper3 [Catsper3] (channel blocker, antagonist, non-selective; pIC50 5.0; mouse; PMID 16467839)
- CatSper4 [Catsper4] (channel blocker, antagonist, non-selective; pIC50 5.0; mouse; PMID 16467839)
- K2P9.1 (channel blocker; pIC50 6.2)
- K2P9.1 [KCNK9] (inhibitor, non-selective; human)
- Piezo1 [PIEZO1] (inhibitor, inhibition; human; @ 30 μM; PMID 20813920)
- Piezo2 [PIEZO2] (inhibitor, inhibition; human; @ 30 μM; PMID 20813920)
- RyR1 [RYR1] (channel blocker, non-selective; human)
- RyR2 [RYR2] (channel blocker, non-selective; human)
- RyR3 [RYR3] (channel blocker, non-selective; human)
- TRPA1 [Trpa1] (channel blocker, inhibition, non-selective; pIC50 5.5; mouse; PMID 15843607)
- TRPM6 [TRPM6] (channel blocker, antagonist; human; PMID 14576148)
- TRPM6 [TRPM6] (channel blocker, non-selective; pIC50 7.0; human)
- TRPV1 [Trpv1] (channel blocker, antagonist; pIC50 6.7; rat; PMID 11226139)
- TRPV1 [TRPV1] (channel blocker, antagonist; pIC50 7.0; human; PMID 11226139)
- TRPV1 [TRPV1] (channel blocker, non-selective; pIC50 6.7-7.0; human)
- TRPV2 [Trpv2] (channel blocker, antagonist; pIC50 6.2; mouse; PMID 10201375)
- TRPV2 [TRPV2] (channel blocker, non-selective; pIC50 6.2; human)
- TRPV3 [Trpv3] (channel blocker, inhibition, non-selective; pIC50 6.0; mouse; PMID 12016205)
- TRPV4 [Trpv4] (channel blocker, antagonist; mouse; PMID 11827975)
- TRPV4 [Trpv4] (channel blocker, inhibition, non-selective; pIC50 6.7; rat; PMID 12151520)
- TRPV5 (channel blocker, inhibition; pIC50 7.0; rabbit; PMID 11588099)
- TRPV5 [TRPV5] (channel blocker, non-selective; pIC50 6.9; human)
- TRPV6 [Trpv6] (channel blocker, antagonist, non-selective; pIC50 5.0; mouse; PMID 11744752)

Ligand: ruthenium red